Organism: Enterobacter sp. (strain 638)

Sub-pathway: 5-aminolevulinate from L-glutamyl-tRNA(Glu)
Step 1 of 2: Glutamyl-tRNA reductase, gene hemA (Ent638_2338), UniProt A4WBC7, EC 1.2.1.70
  (S)-4-amino-5-oxopentanoate + tRNA(Glu) + NADP(+) = L-glutamyl-tRNA(Glu) + NADPH + H(+) [RHEA:12344]
  Evidence for the pathway: by sequence model
Step 2 of 2: Glutamate-1-semialdehyde 2,1-aminomutase, gene hemL (Ent638_0694), UniProt A4W6Q1, EC 5.4.3.8
  (S)-4-amino-5-oxopentanoate = 5-aminolevulinate [RHEA:14265]
  Cofactors: pyridoxal 5'-phosphate
  Location: Cytoplasm
  Evidence for the pathway: by sequence model

Sub-pathway: coproporphyrinogen-III from 5-aminolevulinate
Step 2 of 4: Porphobilinogen deaminase, gene hemC (Ent638_3987), UniProt A4WG12, EC 2.5.1.61
  4 porphobilinogen + H2O = hydroxymethylbilane + 4 NH4(+) [RHEA:13185]
  Cofactors: dipyrromethane
  Function: Tetrapolymerization of the monopyrrole PBG into the hydroxymethylbilane pre-uroporphyrinogen in several discrete steps.
  Evidence for the pathway: by sequence model
Step 4 of 4: Uroporphyrinogen decarboxylase, gene hemE (Ent638_0210), UniProt A4W5C0, EC 4.1.1.37
  uroporphyrinogen III + 4 H(+) = coproporphyrinogen III + 4 CO2 [RHEA:19865]
  Location: Cytoplasm
  Function: Catalyzes the decarboxylation of four acetate groups of uroporphyrinogen-III to yield coproporphyrinogen-III.
  Evidence for the pathway: by sequence model

Sub-pathway: protoporphyrinogen-IX from coproporphyrinogen-III (O2 route)
Step 1 of 1: Oxygen-dependent coproporphyrinogen-III oxidase, gene hemF (Ent638_2957), UniProt A4WD41, EC 1.3.3.3
  coproporphyrinogen III + O2 + 2 H(+) = protoporphyrinogen IX + 2 CO2 + 2 H2O [RHEA:18257]
  Cofactors: a divalent metal cation
  Location: Cytoplasm
  Function: Involved in the heme biosynthesis. Catalyzes the aerobic oxidative decarboxylation of propionate groups of rings A and B of coproporphyrinogen-III to yield the vinyl groups in protoporphyrinogen-IX.
  Evidence for the pathway: by sequence model

Pathway: protoporphyrin-IX biosynthesis (porphyrin-containing compound metabolism) in Enterobacter sp. (strain 638).
